A drug

Properties
  Formula: C24H31NO4. HCl
  Exact mass: 433.2020
  Mol weight: 433.97

Efficacy
  Antispasmodic, Phosphodiesterase IV inhibitor

Targets
  PDE4

Pathways of the targets
  cAMP signaling pathway (hsa04024)

The drug described above: Drotaverine hydrochloride
KEGG drug D07879
Also called: Taverin (TN)

Classification
  Anatomical Therapeutic Chemical (ATC) classification > A ALIMENTARY TRACT AND METABOLISM > A03 DRUGS FOR FUNCTIONAL GASTROINTESTINAL DISORDERS > A03A DRUGS FOR FUNCTIONAL GASTROINTESTINAL DISORDERS > A03AD Papaverine and derivatives > A03AD02 Drotaverine
  Target-based classification of drugs > Enzymes > Hydrolases (EC3) > Phosphodiesterases > PDE4

Comment
  Papaverine derivative
  ATC code: A03AD02
  Chemical structure group: DG00044

Cross-references
  CAS: 985-12-6
  PubChem: 96024575
  LigandBox: D07879
